Text mining of the figure suggests these Homo sapiens genes: MYD88, TLR4, IL1B, BAX, BCL2

Caption: After 24 h of TLR4 DNA and Con DNA transfection, the expression of TLR4 in microglia was detected by IF staining. The staining intensity in the TLR4 DNA transfection group was higher than the Con DNA transfection group (). TLR4, MyD88 and IκB-α expression was also tested. The TLR4 and MyD88 protein levels in the OGD group or IP + OGD + TLR4 DNA group were higher than those in the IP + OGD group or IP + OGD + Con DNA group (P < 0.05). In contrast, IκB-α expression was lower in the OGD group or IP + OGD + TLR4 DNA group than that in the IP + OGD group or IP + OGD + Con DNA group (P < 0.05) (). Moreover, the MTT assay showed that neuron viability was lower in the OGD group or IP + OGD + TLR4 DNA group than in the IP + OGD group or IP + OGD + Con DNA group (P < 0.05) (). These findings suggested that TLR4 overexpression following TLR4 DNA transfection abrogated the effects of IP on TLR4, MyD88 and IκB-α expression in microglia and on neuron survival. Therefore, this study suggested that IP exerts neuroprotection by inhibiting the function of TLR4 and its downstream signalling molecules, which can evoke inflammatory reactions and regulate the expression of apoptosis-related proteins ().
Paper: Isoflurane preconditioning provides neuroprotection against stroke by regulating the expression of the TLR4 signalling pathway to alleviate microglial activation. Meiyan Sun, et al. Sci Rep. 2015;5:11445. PMC4471883, F7
Pathway figure: TLR4 signalling pathway to alleviate microglial activation.
